Text mining of the figure suggests these Homo sapiens genes: APC, TF, F5

Caption: (a) Simplified diagram of the coagulation cascade. Factors (in roman numerals, “a” represents activated) with genetic association with PE highlighted in orange. Blue line (round end) indicates inhibitory effect of APC on VIIIa and Va. (b) Schematic of potential pathway from missense variants in F5 and F10 to PE risk. Factor V Leiden variant had null associations with F5 levels (βF5 levels=0.21, p = 0.091). Dashed blue lines suggest effect of the variants on PE risk which we assume under MR framework acts through factor levels (solid blue lines). Grey box and arrows represent known pathway for Factor V Leiden mutation. GOF: Gain of function, APC: Activated protein C, MR: Mendelian randomisation, PE: Pulmonary embolism.
Paper: Genetic associations of protein-coding variants in human disease. Benjamin B. Sun, et al. Nature. 2022;603(7899):95-102. PMC8891017, F7
Pathway figure: Genetic associations of protein-coding variants in human disease
